SynGO synapse annotation of Cdh9
GO-CAM causal activity model. Organism: Mus musculus.
Rationale: Fig.4: "Cadherin-9 Mediates Trans-cellular Adhesion via Cadherins-6 and -10" - "We co-cultured neurons expressing Cdh9-smFPFLAG with neurons expressing Cdh6-smFPHA, Cdh10-smFPMYC, or both Cdh6-smFPHA and Cdh10-smFPMYC and immunostained for epitope tags and the synaptic markers vGLUT1 and PSD95. We observed co-localization of every pairwise combination of cadherins at synapses (Figures 4G-4I). "..."all three cadherins simultaneously co-localize at synaptic sites marked by juxtaposed vGLUT and PSD95 puncta (Figure 4J).". Experimental description: - Overexpression constructs: Cdh6 (mouse), Cdh9 (presumed mouse), Cdh10 (mouse) - Cell culture is of mouse: "Primary neuron cultures were prepared from P0 CD1 mouse "

Annotated activities:
1. activity of Cdh9 [cell-based assay, confocal microscopy, over expression analysis: PMID 28957665]
   occurs in: synapse (part of glutamatergic synapse (part of hippocampal formation)) [PMID 28957665]

Gene products: Cdh9